MNXR194243: reaction in the MetaNetX namespace

Reaction: reduced [NADPH--hemoprotein reductase] + 2 nataloe emodin + O2 = oxidized [NADPH--hemoprotein reductase] + cladofulvin + 2 H2O
Not balanced or not checked.
Compounds:
- reduced [NADPH--hemoprotein reductase] (MNXM1090405; rheaG:11964)
- nataloe emodin (MNXM1116558; chebi:152055), C15H9O5, charge -1, SMILES CC1=CC(O)=C2C(=O)C3=C(C=CC([O-])=C3O)C(=O)C2=C1
- O2 (MNXM735438; chebi:15379), O2, charge 0, SMILES O=O
- oxidized [NADPH--hemoprotein reductase] (MNXM1090406; rheaG:11965)
- cladofulvin (MNXM1116559; chebi:152057), C30H16O10, charge -2, SMILES CC1=CC(O)=C2C(=O)C3=C(C=CC([O-])=C3O)C(=O)C2=C1C1=C(C)C=C2C(=O)C3=C(C(=O)C2=C1O)C(O)=C([O-])C=C3
- H2O (WATER; mnx:WATER), H2O, charge 0, SMILES [H]O[H]

The same reaction in each source database:
- Rhea 64288: 2 nataloe emodin + reduced [NADPH--hemoprotein reductase] + O2 = cladofulvin + oxidized [NADPH--hemoprotein reductase] + 2 H2O + H(+)
